Curated chemical-gene interactions, Comparative Toxicogenomics Database (part 2 of 2)
Organism: Homo sapiens

- Fulvestrant inhibits the reaction [the compound results in increased expression of MYBL1 mRNA] (PMID 33405908)
- [the compound co-treated with daidzin co-treated with genistin co-treated with Genistein co-treated with glycitin co-treated with glycitein] results in increased expression of MYOF mRNA (PMID 27424125)
- [the compound binds to THRB protein] promotes the reaction [NCOA1 protein binds to THRB protein] (PMID 29688519)
- the compound promotes the reaction [NCOA1 protein binds to THRB protein] (PMID 29688519)
- the compound binds to and results in increased activity of NR1I2 protein (PMID 16054614, 33049310)
- [the compound co-treated with daidzin co-treated with genistin co-treated with Genistein co-treated with glycitin co-treated with glycitein] results in decreased expression of NR4A1 mRNA (PMID 27424125)
- [Genistein co-treated with the compound co-treated with glycitein] results in increased expression of OLFML3 mRNA (PMID 16963248)
- [Genistein co-treated with the compound co-treated with glycitein] results in increased expression of PDLIM2 mRNA (PMID 16963248)
- [Genistein co-treated with the compound co-treated with glycitein] results in increased expression of PNN mRNA (PMID 16963248)
- [Genistein co-treated with the compound co-treated with glycitein] results in decreased expression of POU4F2 mRNA (PMID 16963248)
- [the compound co-treated with daidzin co-treated with genistin co-treated with Genistein co-treated with glycitin co-treated with glycitein] results in decreased expression of PRKACA mRNA (PMID 27424125)
- [the compound co-treated with daidzin co-treated with genistin co-treated with Genistein co-treated with glycitin co-treated with glycitein] results in increased expression of PRPF40A mRNA (PMID 27424125)
- [the compound co-treated with daidzin co-treated with genistin co-treated with Genistein co-treated with glycitin co-treated with glycitein] results in increased expression of PSPC1 mRNA (PMID 27424125)
- the compound inhibits the reaction [Tetradecanoylphorbol Acetate results in increased expression of PTGS2 mRNA] (PMID 16870006)
- the compound inhibits the reaction [Tetradecanoylphorbol Acetate results in increased expression of PTGS2 protein] (PMID 16870006)
- [the compound co-treated with daidzin co-treated with genistin co-treated with Genistein co-treated with glycitin co-treated with glycitein] affects the expression of PTH1R mRNA (PMID 27424125)
- [the compound co-treated with daidzin co-treated with genistin co-treated with Genistein co-treated with glycitin co-treated with glycitein] affects the expression of RASSF5 mRNA (PMID 27424125)
- [the compound co-treated with daidzin co-treated with genistin co-treated with Genistein co-treated with glycitin co-treated with glycitein] results in increased expression of RGS22 mRNA (PMID 27424125)
- [the compound co-treated with daidzin co-treated with genistin co-treated with Genistein co-treated with glycitin co-treated with glycitein] results in decreased expression of S1PR3 mRNA (PMID 27424125)
- [the compound co-treated with daidzin co-treated with genistin co-treated with Genistein co-treated with glycitin co-treated with glycitein] affects the expression of SELPLG mRNA (PMID 27424125)
- Fulvestrant inhibits the reaction [the compound results in increased expression of SGK1 mRNA] (PMID 33405908)
- [Genistein co-treated with the compound co-treated with glycitein] results in decreased expression of SGPP1 mRNA (PMID 16963248)
- [the compound co-treated with daidzin co-treated with genistin co-treated with Genistein co-treated with glycitin co-treated with glycitein] results in decreased expression of SIGLEC10 mRNA (PMID 27424125)
- the compound metabolite inhibits the reaction [SLC10A1 protein results in increased transport of estrone sulfate] (PMID 25319728)
- the compound metabolite promotes the reaction [SLC10A1 protein results in increased transport of estrone sulfate] (PMID 25319728)
- estrone sulfate inhibits the reaction [SLC10A1 protein results in increased transport of the compound metabolite] (PMID 25319728)
- SLC10A1 protein results in increased transport of the compound metabolite (PMID 25319728)
- Taurocholic Acid inhibits the reaction [SLC10A1 protein results in increased transport of the compound metabolite] (PMID 25319728)
- the compound inhibits the reaction [SLC10A6 protein results in increased transport of estrone sulfate] (PMID 25319728)
- the compound metabolite inhibits the reaction [SLC10A6 protein results in increased transport of estrone sulfate] (PMID 25319728)
- estrone sulfate inhibits the reaction [SLC10A6 protein results in increased transport of the compound metabolite] (PMID 25319728)
- SLC10A6 protein results in increased transport of the compound metabolite (PMID 25319728)
- [the compound co-treated with daidzin co-treated with genistin co-treated with Genistein co-treated with glycitin co-treated with glycitein] affects the expression of SLC16A1 mRNA (PMID 27424125)
- the compound inhibits the reaction [SLC22A11 protein results in increased transport of estrone sulfate] (PMID 25319728)
- the compound metabolite inhibits the reaction [SLC22A11 protein results in increased transport of estrone sulfate] (PMID 25319728)
- estrone sulfate inhibits the reaction [SLC22A11 protein results in increased transport of the compound metabolite] (PMID 25319728)
- SLC22A11 protein results in increased transport of the compound metabolite (PMID 25319728)
- SLC22A8 protein results in increased uptake of the compound analog (PMID 21244849)
- the compound inhibits the reaction [SLC2A1 protein affects the transport of Glucose] (PMID 14642735)
- the compound inhibits the reaction [SLCO2B1 protein results in increased transport of estrone sulfate] (PMID 25319728)
- the compound metabolite inhibits the reaction [SLCO2B1 protein results in increased transport of estrone sulfate] (PMID 25319728)
- estrone sulfate inhibits the reaction [SLCO2B1 protein results in increased transport of the compound metabolite] (PMID 25319728)
- SLCO2B1 protein results in increased transport of the compound metabolite (PMID 25319728)
- [the compound co-treated with daidzin co-treated with genistin co-treated with Genistein co-treated with glycitin co-treated with glycitein] results in decreased expression of SNX30 mRNA (PMID 27424125)
- [the compound co-treated with daidzin co-treated with genistin co-treated with Genistein co-treated with glycitin co-treated with glycitein] affects the expression of SSC5D mRNA (PMID 27424125)
- [Genistein co-treated with the compound co-treated with glycitein] results in decreased expression of STC1 mRNA (PMID 16963248)
- [the compound co-treated with daidzin co-treated with genistin co-treated with Genistein co-treated with glycitin co-treated with glycitein] results in decreased expression of STYXL1 mRNA (PMID 27424125)
- the compound inhibits the reaction [SULT1A1 protein results in increased sulfation of 4-nitrophenol] (PMID 15531517)
- the compound inhibits the reaction [SULT1A3 protein results in increased sulfation of Dopamine] (PMID 15531517)
- [the compound co-treated with daidzin co-treated with genistin co-treated with Genistein co-treated with glycitin co-treated with glycitein] results in increased expression of SUMO1 mRNA (PMID 27424125)
- [Genistein co-treated with the compound co-treated with glycitein] results in increased expression of TACR3 mRNA (PMID 16963248)
- [the compound co-treated with daidzin co-treated with genistin co-treated with Genistein co-treated with glycitin co-treated with glycitein] results in increased expression of TC2N mRNA (PMID 27424125)
- the compound promotes the reaction [Triiodothyronine results in increased activity of THRA protein] (PMID 29688519)
- the compound promotes the reaction [Triiodothyronine results in increased activity of THRB protein] (PMID 29688519)
- [Genistein co-treated with the compound co-treated with glycitein] results in decreased expression of TNFAIP6 mRNA (PMID 16963248)
- Fulvestrant inhibits the reaction [the compound results in increased expression of TNFRSF11B mRNA] (PMID 27576059)
- Fulvestrant inhibits the reaction [the compound results in increased expression of TNFRSF11B protein] (PMID 27576059)
- Fulvestrant inhibits the reaction [the compound results in decreased expression of TNFSF11 mRNA] (PMID 27576059)
- Fulvestrant inhibits the reaction [the compound results in decreased expression of TNFSF11 protein] (PMID 27576059)
- [the compound co-treated with daidzin co-treated with genistin co-treated with Genistein co-treated with glycitin co-treated with glycitein] results in decreased expression of TP53I11 mRNA (PMID 27424125)
- [Genistein co-treated with the compound co-treated with glycitein] results in decreased expression of UCHL1 mRNA (PMID 16963248)
- UGT1A1 protein results in increased glucuronidation of the compound (PMID 14557274)
- UGT1A10 protein results in increased glucuronidation of the compound (PMID 14557274)
- UGT1A7 protein results in increased glucuronidation of the compound (PMID 14557274)
- UGT1A8 protein results in increased glucuronidation of the compound (PMID 14557274)
- UGT1A9 protein results in increased glucuronidation of the compound (PMID 14557274)
- [the compound co-treated with daidzin co-treated with genistin co-treated with Genistein co-treated with glycitin co-treated with glycitein] results in increased expression of VCPIP1 mRNA (PMID 27424125)

Effects on cell and tissue processes:
- the compound inhibits the reaction [[bisphenol A affects actin cytoskeleton organization] which results in decreased filamentous actin], in Osteoblasts, Cell Line (PMID 32963737)
- the compound promotes the reaction [zearalenol results in increased alkaline phosphatase activity], in Endometrium, Cell Line, Tumor (PMID 35986755)
- the compound promotes the reaction [Zearalenone results in increased alkaline phosphatase activity], in Endometrium, Cell Line, Tumor (PMID 35986755)
- the compound promotes the reaction [Zeranol results in increased alkaline phosphatase activity], in Endometrium, Cell Line, Tumor (PMID 35986755)
- the compound results in increased alkaline phosphatase activity, in Endometrium, Cell Line, Tumor (PMID 35986755)
- zearalenol promotes the reaction [the compound results in increased alkaline phosphatase activity], in Endometrium, Cell Line, Tumor (PMID 35986755)
- Zearalenone promotes the reaction [the compound results in increased alkaline phosphatase activity], in Endometrium, Cell Line, Tumor (PMID 35986755)
- Zeranol promotes the reaction [the compound results in increased alkaline phosphatase activity], in Endometrium, Cell Line, Tumor (PMID 35986755)
- the compound results in increased apoptotic DNA fragmentation, in Hep G2 Cells (PMID 12791511)
- the compound results in increased apoptotic DNA fragmentation, in Liver, Epithelial Cells (PMID 12791511)
- [biochanin A co-treated with the compound] promotes the reaction [Genistein results in increased apoptotic process], in Liver, Epithelial Cells (PMID 12791511)
- [biochanin A co-treated with Genistein] promotes the reaction [the compound results in increased apoptotic process], in Liver, Epithelial Cells (PMID 12791511)
- [the compound co-treated with biochanin A] promotes the reaction [Genistein results in increased apoptotic process], in Hep G2 Cells (PMID 12791511)
- [the compound co-treated with Genistein] promotes the reaction [biochanin A results in increased apoptotic process], in Liver, Epithelial Cells (PMID 12791511)
- [the compound co-treated with Genistein] promotes the reaction [biochanin A results in increased apoptotic process], in Hep G2 Cells (PMID 12791511)
- the compound results in increased apoptotic process, in Liver, Epithelial Cells (PMID 12791511)
- the compound results in increased apoptotic process, in Hep G2 Cells (PMID 12791511)
- [Genistein co-treated with biochanin A] promotes the reaction [the compound results in increased apoptotic process], in Hep G2 Cells (PMID 12791511)
- [biochanin A co-treated with the compound] promotes the reaction [Genistein results in decreased cell population proliferation], in Liver, Epithelial Cells (PMID 12791511)
- [biochanin A co-treated with the compound] promotes the reaction [Genistein results in decreased cell population proliferation], in Hep G2 Cells (PMID 12791511)
- [biochanin A co-treated with Genistein] promotes the reaction [the compound results in decreased cell population proliferation], in Liver, Epithelial Cells (PMID 12791511)
- [biochanin A co-treated with Genistein] promotes the reaction [the compound results in decreased cell population proliferation], in Hep G2 Cells (PMID 12791511)
- the compound affects cell population proliferation, in Caco-2 Cells (PMID 32926937)
- [the compound co-treated with Genistein] promotes the reaction [biochanin A results in decreased cell population proliferation], in Liver, Epithelial Cells (PMID 12791511)
- [the compound co-treated with Genistein] promotes the reaction [biochanin A results in decreased cell population proliferation], in Hep G2 Cells (PMID 12791511)
- the compound results in decreased cell population proliferation, in Liver, Epithelial Cells (PMID 12791511)
- the compound results in decreased cell population proliferation, in Hep G2 Cells (PMID 12791511)
- the compound results in increased cell population proliferation, in MCF-7 Cells (PMID 24062438, 24213142)
- Fulvestrant inhibits the reaction [the compound results in increased cell population proliferation], in MCF-7 Cells (PMID 24213142)
- [Genistein co-treated with biochanin A co-treated with the compound] results in decreased cell population proliferation (PMID 12791511)
- [Genistein co-treated with the compound co-treated with 3,3'-diindolylmethane co-treated with Quercetin co-treated with naringenin] results in increased cell population proliferation, in Breast, Cell Line, Tumor (PMID 28855101)
- the compound affects cellular metabolic process, in Endometrium, Cell Line, Tumor (PMID 35986755)
- the compound affects the reaction [zearalenol affects cellular metabolic process], in Endometrium, Cell Line, Tumor (PMID 35986755)
- the compound affects the reaction [Zearalenone affects cellular metabolic process], in Endometrium, Cell Line, Tumor (PMID 35986755)
- the compound affects the reaction [Zeranol affects cellular metabolic process], in Endometrium, Cell Line, Tumor (PMID 35986755)
- zearalenol affects the reaction [the compound affects cellular metabolic process], in Endometrium, Cell Line, Tumor (PMID 35986755)
- Zearalenone affects the reaction [the compound affects cellular metabolic process], in Endometrium, Cell Line, Tumor (PMID 35986755)
- Zeranol affects the reaction [the compound affects cellular metabolic process], in Endometrium, Cell Line, Tumor (PMID 35986755)
- the compound results in decreased cellular response to reactive oxygen species, in Human Umbilical Vein Endothelial Cells, Cell Line (PMID 22683914)
- [the compound results in decreased cellular response to reactive oxygen species] which affects the localization of RELA protein, in Human Umbilical Vein Endothelial Cells, Cell Line (PMID 22683914)
- [the compound results in decreased cellular response to reactive oxygen species] which results in decreased expression of ICAM1 mRNA, in Human Umbilical Vein Endothelial Cells, Cell Line (PMID 22683914)
- [the compound results in decreased cellular response to reactive oxygen species] which results in decreased expression of MMP1 mRNA, in Human Umbilical Vein Endothelial Cells, Cell Line (PMID 22683914)
- [the compound results in decreased cellular response to reactive oxygen species] which results in decreased expression of MMP2 mRNA, in Human Umbilical Vein Endothelial Cells, Cell Line (PMID 22683914)
- [the compound results in decreased cellular response to reactive oxygen species] which results in decreased expression of MMP9 mRNA, in Human Umbilical Vein Endothelial Cells, Cell Line (PMID 22683914)
- [the compound results in decreased cellular response to reactive oxygen species] which results in decreased expression of SELE mRNA, in Human Umbilical Vein Endothelial Cells, Cell Line (PMID 22683914)
- [the compound results in decreased cellular response to reactive oxygen species] which results in decreased expression of VCAM1 mRNA, in Human Umbilical Vein Endothelial Cells, Cell Line (PMID 22683914)
- [the compound results in decreased cellular response to reactive oxygen species] which results in decreased positive regulation of NF-kappaB transcription factor activity, in Human Umbilical Vein Endothelial Cells, Cell Line (PMID 22683914)
- [the compound results in decreased cellular response to reactive oxygen species] which results in decreased positive regulation of NIK/NF-kappaB signaling, in Human Umbilical Vein Endothelial Cells, Cell Line (PMID 22683914)
- [[the compound results in decreased cellular response to reactive oxygen species] which results in decreased positive regulation of NIK/NF-kappaB signaling] which affects the localization of RELA protein, in Human Umbilical Vein Endothelial Cells, Cell Line (PMID 22683914)
- the compound results in increased estrogen catabolic process, in MCF-7 Cells (PMID 28985473)
- [the compound results in increased estrogen catabolic process] which results in increased chemical synthesis of 4-hydroxyestrone-4-methyl ether, in MCF-7 Cells (PMID 28985473)
- the compound results in increased fat cell differentiation, in Adipose Tissue, Mesenchymal Stem Cells (PMID 30920877)
- the compound results in increased positive regulation of cell population proliferation, in Breast, Cell Line, Tumor (PMID 25661160)
- the compound results in increased positive regulation of cell population proliferation, in Mammary Glands, Human, Cell Line, Tumor (PMID 28396216)
- [[the compound binds to THRB protein] promotes the reaction [NCOA1 protein binds to THRB protein]] which results in increased positive regulation of DNA-binding transcription factor activity, in Cell Line (PMID 29688519)
- the compound promotes the reaction [Triiodothyronine results in increased positive regulation of DNA-binding transcription factor activity], in Cell Line (PMID 29688519)
- [the compound co-treated with ESR1 protein] results in increased positive regulation of intracellular estrogen receptor signaling pathway, in Bone and Bones, Cell Line, Tumor (PMID 25661160)
- [the compound co-treated with ESR2 protein] results in increased positive regulation of intracellular estrogen receptor signaling pathway, in Bone and Bones, Cell Line, Tumor (PMID 25661160)
- the compound results in increased positive regulation of intracellular estrogen receptor signaling pathway, in Mammary Glands, Human, Cell Line, Tumor (PMID 28396216)

Compound: daidzein (MeSH C004742)
